cfap20dc (ZFIN:ZDB-GENE-070410-73)
GO-CAM causal activity model. Organism: Danio rerio.

Annotated activities:
- cfap20dc has no recorded biological process [no data found: GO_REF:0000015]
- cfap20dc has no recorded molecular function [no data found: GO_REF:0000015]
Other statements:
- cfap20dc (located in cilium) [direct assay: PMID 25139857]
- cfap20dc (located in motile cilium) [direct assay: PMID 25139857]